Functional roles, each with the reactions it catalyses.

Duplicated ATPase component YkoD of energizing module of thiamin-regulated ECF transporter for HydroxyMethylPyrimidine
  H2O [inside] + ATP [inside] + Thiamin [outside] => ADP [inside] + Phosphate [inside] + H+ [inside] + Thiamin [inside] (rxn05177)
Transmembrane component YkoC of energizing module of thiamin-regulated ECF transporter for HydroxyMethylPyrimidine
  H2O [inside] + ATP [inside] + Thiamin [outside] => ADP [inside] + Phosphate [inside] + H+ [inside] + Thiamin [inside] (rxn05177)
Substrate-specific component BioY of biotin ECF transporter
  H2O [inside] + ATP [inside] + BIOT [outside] => ADP [inside] + Phosphate [inside] + H+ [inside] + BIOT [inside] (rxn05223)
Substrate-specific component RibU of riboflavin ECF transporter
  H+ [outside] + Riboflavin [outside] <=> H+ [inside] + Riboflavin [inside] (rxn05645)
Substrate-specific component TrpP of tryptophan ECF transporter
  L-Tryptophan [outside] + H+ [outside] <=> L-Tryptophan [inside] + H+ [inside] (rxn05663)

These steps belong to the SEED subsystem ECF class transporters.
Class: Membrane Transport